prostaglandin H2(1-) (Homo sapiens): relations recorded in HumanCyc
Pathway Commons derived these pairs by rule from the database's reactions. Any PMIDs belong to those reactions, and may not test the pair.

prostaglandin H2(1-) is produced from prostaglandin G2(1-).